Data on one enzyme class from the literature (BRENDA) (part 2 of 8)
Reaction: ATP + H2O + 4 H+[side 1] = ADP + phosphate + 4 H+[side 2]

Mayer, F.; Jussofie, A.; Salzmann, M.; Lubben, M.; Rohde, M.; Gottschalk, G. Immunoelectron microscopic demonstration of ATPase on the cytoplasmic membrane of the methanogenic bacterium strain Goe1 (1987), J. Bacteriol., 169, 2307-2309.
Organisms: Methanosarcina mazei
Substrates and products: ATP + H2O + H+/in -> ADP + phosphate + H+/out
Localisation: cytoplasmic membrane; membrane

Catterall, W.A.; Pedersen, P.L.; Lambeth, D.O.; Lardy, H.A. Purification of F1 ATPase from rat liver mitochondria (1979), Methods Enzymol., 55, 320-328.
Organisms: Rattus norvegicus
Substrates and products: ATP + H2O + 4 H+[side 1] -> ADP + phosphate + 4 H+[side 2] (ATP in form of MgATP2-); ATP + H2O + H+/in -> ADP + phosphate + H+/out; GTP + H2O + H+/in -> GDP + phosphate + H+/out; ITP + H2O + H+/in -> IDP + phosphate + H+/out
Inhibitors (-): ADP
KM: 0.78 mM for ATP
Localisation: mitochondrion
Source tissue: liver
Thermal stability: rapid loss of activity, phosphate, nitrate and thiocyanate accelerate inactivation; 22 °C (enzyme concentration 0.5 mg/ml, 20 mM potassium phosphate, 5 mM EDTA, pH 7.5, stable for up to 24 h)
Storage: -20°C, 200 mM potassium phosphate, 5.0 mM EDTA, pH 7.5, stable for up to 6 months

Shirakihara, Y.; Leslie, A.G.; Abrahams, J.P.; Walker, J.E.; Ueda, T.; Sekimoto, Y.; Kambara, M.; Kagawa, S.K.; Yoshida, M. The crystal structure of the nucleotide-free alpha 3 beta 3 subcomplex of F1-ATPase from the thermophilic Bacillus PS3 is a symmetric trimer (1997), Structure, 5, 825-836.
Organisms: Bacillus sp. PS3
Substrates and products: ATP + H2O + H+/in -> ADP + phosphate + H+/out
Crystal structure: nucleotide-free alpha3beta3 subcomplex

Lutter, R.; Abrahams, J.P.; van Raaij, M.J.; Todd, R.J.; Lundqvist, T.; Buchanan, S.K.; Leslie, A.G.; Walker, J.E. Crystallization of F1-ATPase from bovine heart mitochondria (1993), J. Mol. Biol., 229, 787-790.
Organisms: Bos taurus
Substrates and products: ATP + H2O + H+/in -> ADP + phosphate + H+/out
Localisation: mitochondrion

Shin, Y.; Sawada, K.; Nagakura, T.; Miyanaga, M.; Moritani, C.; Noumi, T.; Tsuchiya, T.; Kanazawa, H. Reconstitution of the F1-ATPase activity from purified alpha, beta, gamma and delta or epsilon subunits with glutathione S-transferase fused at their amino termini (1996), Biochim. Biophys. Acta, 1273, 62-70.
Organisms: Escherichia coli
Substrates and products: ATP + H2O + H+/in -> ADP + phosphate + H+/out
Metals and ions: Mg2+
Cloning: construction of an expression plasmid and overexpression of the alpha-subunit, beta-subunit, gamma-subunit, delta-subunit with glutathione S-transferase fused at the amino terminus and the epsilon-subunit with glutathione S-transferase fused at the amino terminus
Purification: alpha-subunit, beta-subunit, gamma-subunit, delta-subunit with glutathione S-transferase fused at the amino terminus and the epsilon-subunit with glutathione S-transferase fused at the amino terminus

Chen, W.; Hu, C.Y.; Crampton, D.J.; Frasch, W.D. Characterization of the metal binding environment of catalytic site 1 of chloroplast F1-ATPase from Chlamydomonas (2000), Biochemistry, 39, 9393-9400.
Organisms: Chlamydomonas reinhardtii
Substrates and products: ATP + H2O + H+/in -> ADP + phosphate + H+/out
Variants: D262C (modification of beta-subunit, mutation causes large changes in the 51V hyperfine tensor of VO2+-nucleotide bound to site 1); D262H (modification of beta-subunit, mutation causes large changes in the 51V hyperfine tensor of VO2+-nucleotide bound to site 1); D262T (modification of beta-subunit, mutation causes large changes in the 51V hyperfine tensor of VO2+-nucleotide bound to site 1); E197C (modification of beta-subunit, mutation impairs ATP synthase and ATPase activity catalyzed by CF1F0 and soluble CF1 respectively. Mutation causes large changes in the 51V hyperfine tensor of VO2+-nucleotide bound to site 1 but not to site 3); E197D (modification of beta-subunit, mutation impairs ATP synthase and ATPase activity catalyzed by CF1F0 and soluble CF1 respectively. Mutation causes large changes in the 51V hyperfine tensor of VO2+-nucleotide bound to site 1 but not to site 3); E197S (modification of beta-subunit, mutation impairs ATP synthase and ATPase activity catalyzed by CF1F0 and soluble CF1 respectively. Mutation causes large changes in the 51V hyperfine tensor of VO2+-nucleotide bound to site 1 but not to site 3)

Loebau, S.; Weber, J.; Senior, A.E. Nucleotide occupancy of F1-ATPase catalytic sites under crystallization conditions (1997), FEBS Lett., 404, 15-18.
Organisms: Escherichia coli
Reaction and mechanism: ATP + H2O + 4 H+[side 1] = ADP + phosphate + 4 H+[side 2] (X-ray structure is compatible with a catalytic mechanism in which all three F1-ATPase catalytic sites must fill with MgATP to initiate steady-state hydrolysis)
Substrates and products: ATP + H2O + H+/in -> ADP + phosphate + H+/out
Crystal structure: site-directed tryptophan fluorescence technique can provide valuable support for F1 crystallography studies

De Vicente, J.I.; del Valle, P.; Busto, F.; de Attiaga, D.; Soler, J. Mitochondrial F1-ATpase moiety from Phycomyces blakesleeanus: purification, characterization, and kinetic studies (1991), Biochem. Cell Biol., 69, 454-459.
Organisms: Phycomyces blakesleeanus
Substrates and products: ATP + H2O + 4 H+[side 1] -> ADP + phosphate + 4 H+[side 2] (ATP in form of MgATP2-); ATP + H2O + H+/in -> ADP + phosphate + H+/out
Metals and ions: Mg2+ (MgATP2- complex is the true substrate)
Inhibitors (-): ADP (negative allosteric effector); ATP (free ATP, MgATP2- is the true substrate); Mg2+ (free Mg+ inhibits, MgATP is the true substrate)
KM: 0.15 mM for ATP
Source tissue: mycelium
Subunits: nonamer (alpha3,beta3,gamma1,delta1,epsilon1, 1 * 60000 + 3 * 53000 + 1 * 31000 + 1 * 25000 + 1 * 21000, SDS-PAGE)
Molecular weight: 21000 Da (alpha3,beta3,gamma1,delta1,epsilon1, 1 * 60000 + 3 * 53000 + 1 * 31000 + 1 * 25000 + 1 * 21000, SDS-PAGE); 25000 Da (alpha3,beta3,gamma1,delta1,epsilon1, 1 * 60000 + 3 * 53000 + 1 * 31000 + 1 * 25000 + 1 * 21000, SDS-PAGE); 31000 Da (alpha3,beta3,gamma1,delta1,epsilon1, 1 * 60000 + 3 * 53000 + 1 * 31000 + 1 * 25000 + 1 * 21000, SDS-PAGE); 53000 Da (alpha3,beta3,gamma1,delta1,epsilon1, 1 * 60000 + 3 * 53000 + 1 * 31000 + 1 * 25000 + 1 * 21000, SDS-PAGE); 60000 Da (alpha3,beta3,gamma1,delta1,epsilon1, 1 * 60000 + 3 * 53000 + 1 * 31000 + 1 * 25000 + 1 * 21000, SDS-PAGE); 390000 Da (gel filtration)

Blair, A.; Ngo, L.; Park, J.; Paulsen, I.T.; Saier, M.H. Phylogenetic analyses of the homologous transmembrane channel-forming proteins of the F0F1-ATPases of bacteria, chloroplasts and mitochondria (1996), Microbiology, 142, 17-32.
Organisms: Anabaena sp., Apis mellifera, Ascaris suum, Aspergillus nidulans, Bacillus sp. PS3, Balaenoptera physalus, Beta vulgaris, Bipolaris maydis, Bos taurus, Brassica napus, Caenorhabditis elegans, Candida parapsilosis, Cricetulus griseus, Cricetulus sp., Cyprinus carpio, Cytobacillus firmus, Drosophila melanogaster, Escherichia coli, Euglena gracilis, Homo sapiens, Locusta migratoria, Marchantia polymorpha, Mus musculus, Neurospora crassa, Nicotiana tabacum, Oenothera berteroana, Oryza sativa, Paracentrotus lividus, Phoca vitulina, Pisaster ochraceus, Pisum sativum, Podospora anserina, Priestia megaterium, Propionigenium modestum, Rattus norvegicus, Rhodospirillum rubrum, Saccharomyces cerevisiae, Schizosaccharomyces pombe, Spinacia oleracea, Synechococcus sp., Trieres chinensis, Triticum aestivum, Trypanosoma brucei, Vibrio alginolyticus, Xenopus laevis, Zea mays
Substrates and products: ATP + H2O + H+/in -> ADP + phosphate + H+/out [Cricetulus griseus, Drosophila melanogaster, Beta vulgaris, Mus musculus, Escherichia coli, Homo sapiens, Rattus norvegicus, Saccharomyces cerevisiae, Bos taurus, Triticum aestivum, Euglena gracilis, Aspergillus nidulans, Neurospora crassa, Spinacia oleracea, Pisum sativum, Zea mays, Nicotiana tabacum, Priestia megaterium, Brassica napus, Trypanosoma brucei, Xenopus laevis, Ascaris suum, Schizosaccharomyces pombe, Caenorhabditis elegans, Apis mellifera, Rhodospirillum rubrum, Oryza sativa, Synechococcus sp., Propionigenium modestum, Bipolaris maydis, Cyprinus carpio, Candida parapsilosis, Anabaena sp., Cytobacillus firmus, Paracentrotus lividus, Vibrio alginolyticus, Locusta migratoria, Marchantia polymorpha, Pisaster ochraceus, Bacillus sp. PS3, Cricetulus sp., Phoca vitulina, Balaenoptera physalus, Oenothera berteroana, Podospora anserina, Trieres chinensis]
Localisation: chloroplast [Euglena gracilis, Spinacia oleracea]; mitochondrion [Rattus norvegicus, Saccharomyces cerevisiae, Bos taurus, Neurospora crassa, Schizosaccharomyces pombe]
Molecular weight: phylogenetic analysis of the homologous F0F1-ATPases of bacteria, chloroplasts and mitochondria [Cricetulus griseus, Drosophila melanogaster, Beta vulgaris, Mus musculus, Escherichia coli, Homo sapiens, Rattus norvegicus, Saccharomyces cerevisiae, Bos taurus, Triticum aestivum, Euglena gracilis, Aspergillus nidulans, Neurospora crassa, Spinacia oleracea, Pisum sativum, Zea mays, Nicotiana tabacum, Priestia megaterium, Brassica napus, Trypanosoma brucei, Xenopus laevis, Ascaris suum, Schizosaccharomyces pombe, Caenorhabditis elegans, Apis mellifera, Rhodospirillum rubrum, Oryza sativa, Synechococcus sp., Propionigenium modestum, Bipolaris maydis, Cyprinus carpio, Candida parapsilosis, Anabaena sp., Cytobacillus firmus, Paracentrotus lividus, Vibrio alginolyticus, Locusta migratoria, Marchantia polymorpha, Pisaster ochraceus, Bacillus sp. PS3, Cricetulus sp., Phoca vitulina, Balaenoptera physalus, Oenothera berteroana, Podospora anserina, Trieres chinensis]

Senior, A.E.; Lee, R.S.F.; Al-Shawi, M.K.; Weber, J. Catalytic properties of Escherichia coli F1-ATPase depleted of endogenous nucleotides (1992), Arch. Biochem. Biophys., 297, 340-344.
Organisms: Escherichia coli
Substrates and products: ATP + H2O + H+/in -> ADP + phosphate + H+/out; occupancy of the noncatalytic sites is not required for formation of the high-affinity catalytic site of F1 and has no significant effect on unisite catalysis

Gagliardi, D.; Penin, F.; Gautheron, D.C. Large-scale purification and characterization of the five subunits of F1-ATPase from pig heart mitochondria (1991), Biochim. Biophys. Acta, 1059, 323-331.
Organisms: Sus scrofa
Substrates and products: ATP + H2O + H+/in -> ADP + phosphate + H+/out
Localisation: mitochondrion
Source tissue: heart
Purification: large-scale purification

Shi, X.B.; Wei, J.M.; Shen, Y.K. Effects of sequential deletions of residues from the N- or C-terminus on the functions of epsilon subunit of the chloroplast ATP synthase (2001), Biochemistry, 40, 10825-10831.
Organisms: Spinacia oleracea
Substrates and products: in chlorpoplast ATP synthase, both the N-terminus and C-terminus of the epsilon subunit show importance in regulation of the ATPase activity. The N-terminus of the epsilon subunit is more important for its interaction with gamma and some CF0 subunits, and crucial for the blocking of the proton leakage; products: (not stated)
Variants: epsilonC6S mutant inhibits ATPase activita as potently as the epsilon-wild-type; epsilonDELTAC10 mutant loses more than 80% of the inhibitory activity towards soluble ATPase; epsilonDELTAC6 mutant loses 40% of the inhibitory activity towards soluble ATPase; epsilonDELTAC7 mutant loses about 70% of the inhibitory activity towards soluble ATPase; epsilonDELTAC8 mutant loses about 70% of the inhibitory activity towards soluble ATPase; epsilonDELTAC9 mutant loses about 70% of the inhibitory activity towards soluble ATPase; epsilonDELTAN1 deletion has only marginal effect on the maximum ATPase-inhibitory activity; epsilonDELTAN2 deletion has only marginal effect on the maximum ATPase-inhibitory activity; epsilonDELTAN3 mutation decreases its inhibitory activity towards ATPase activity significantly; epsilonDELTAN4 mutant loses most of the inhibitory activity towards ATPase in solution, 45% loss of inhibitory activity on membrane-bound ATPase, interaction with gamma subunits is lowered; epsilonDELTAN5 mutant loses most of the inhibitory activity towards ATPase in solution, 50% loss of inhibitorty activity on membrane-bound ATPase, interaction with gamma subunits is lowered
Subunits: More in chlorpoplast ATP synthase, both the N-terminus and C-terminus of the epsilon subunit show importance in regulation of the ATPase activity. The N-terminus of the epsilon subunit is more important for its interaction with gamma and some CF0 subunits, and crucial for the blocking of the proton leakage
Cloning: overexpression of mutant enzymes in Escherichia coli and reconstitution of recombinant epsilon proteins with CF1(-epsilon) and epsilon-deficient thylakoid membranes

Greie, J.C.; Heitkamp, T.; Altendorf, K. The transmembrane domain of subunit b of the Escherichia coli F1F0 ATP synthase is sufficient for H+-translocating activity together with subunits a and c (2004), Eur. J. Biochem., 271, 3036-3042.
Organisms: Escherichia coli
Substrates and products: ATP + H2O + H+/in -> ADP + phosphate + H+/out (the transmembrane domain of subunit b of F1F0 ATP synthase is sufficient for H+-translocating activity together with subunits a and c)
Localisation: membrane (the transmembrane domain of subunit b of F1F0 ATP synthase is sufficient for H+-translocating activity together with subunits a and c)

Fortier, L.C.; Tourdot-Marechal, R.; Divies, C.; Lee, B.H.; Guzzo, J. Induction of Oenococcus oeni H+-ATPase activity and mRNA transcription under acidic conditions (2003), FEMS Microbiol. Lett., 222, 165-169.
Organisms: Oenococcus oeni, Oenococcus oeni IOB84
Natural substrates and products: H+-ATPase is induced at low pH. This regulation seems to occur at the level of transcription. This agrees with the role of this enzyme in the regulation of the cytoplasmic pH and in the acid tolerance of Oenococcus oeni [Oenococcus oeni, Oenococcus oeni IOB84]

Jones, P.C. Introduction of a carboxyl group in the first transmembrane helix of Escherichia coli F1F0 ATPase subunit c and cytoplasmic pH regulation (2001), J. Bacteriol., 183, 1524-1530.
Organisms: Escherichia coli
Natural substrates and products: ATP + H2O + H+/in -> ADP + phosphate + H+/out (the primary function of the enzyme is H+ pumping for cytoplasmic pH regulation)
Substrates and products: ATP + H2O + H+/in -> ADP + phosphate + H+/out (the side chain at position 28 is part of the ion binding pocket)
Variants: D61G (growth on succinate is abolished, reduced ATPase activity); I28D (growth on succinate is reduced to 25% of the wild-type value,reduced ATPase activity); I28D/D61G (growth on succinate is abolished, reduced ATPase activity); I28E (reduced ATPase activity); I28E/D61G (growth on succinate is abolished, reduced ATPase activity)

Dzioba, J.; Hase, C.C.; Gosink, K.; Galperin, M.Y.; Dibrov, P. Experimental verification of a sequence-based prediction: F1F0-type ATPase of Vibrio cholerae transports protons, not Na+ ions (2003), J. Bacteriol., 185, 674-678.
Organisms: Vibrio cholerae serotype O1
Substrates and products: ATP + H2O + H+/in -> ADP + phosphate + H+/out (the enzyme transports protons, not Na+ ions)

Ii, M.; Mihara, K. Insertion of mitochondrial DNA-encoded F1F0-ATPase subunit 8 across the mitochondrial inner membrane in vitro (2001), J. Biol. Chem., 276, 24704-24712.
Organisms: Rattus norvegicus
Localisation: mitochondrion (in vitro the subunit 8 of F1F0-ATPase can be inserted post-translationally across the inverted mitochondrial membrane vesicles with the correct trans-cis topology depending on the mitochondrial matrix fraction but independently of ATP, membrane potential, or protein components exposed to the matrix space)
Source tissue: liver

Suzuki, T.; Ueno, H.; Mitome, N.; Suzuki, J.; Yoshida, M. F0 of ATP synthase is a rotary proton channel. Obligatory coupling of proton translocation with rotation of c-subunit ring (2002), J. Biol. Chem., 277, 13281-13285.
Organisms: Bacillus sp. PS3
Natural substrates and products: F0 of ATP synthase is a rotary proton channel. Proton efflux and influx through F0 are blocked by cross.link between b and c subunit
Cloning: expression of recombinant TF0F1 with a histidine tag of 10 residues at the N terminus of the beta subunit in Escherichia coli

Ferguson Scott, F.S.; Keis Stefani, K.S.; Cook Gregory, C.G. Biochemical and molecular characterization of a Na+-translocating F1Fo-ATPase from the thermoalkaliphilic bacterium Clostridium paradoxum (2006), J. Bacteriol., 188, 5045-5054.
Organisms: [Clostridium] paradoxum, [Clostridium] paradoxum DSM 7308
Substrates and products: ADP + phosphate + H+ -> ATP + H2O (low rates of ATP synthesis) [[Clostridium] paradoxum, [Clostridium] paradoxum DSM 7308]; ATP + H2O + H+/in -> ADP + phosphate + H+/out [[Clostridium] paradoxum, [Clostridium] paradoxum DSM 7308]
Metals and ions: Ca2+ (can function in place of MgCl2, although the affinity is much lower) [[Clostridium] paradoxum]; Mg2+ (dependent on) [[Clostridium] paradoxum]; Na+ (stimulates purified enzyme 3-4fold at pH 7.0 or 5-6fold at pH 9.0 with increasing concentrations of Na+) [[Clostridium] paradoxum]
Inhibitors (-): N,N'-dicyclohexylcarbodiimide (0.2 mM can inhibit over 70% of activity after 20 min, which is pH dependent, 50 mM NaCl provides 40% protection against inhibition at pH 7.0, at pH 9.0 1 mM NaCl protects 100%; 0.2 mM can inhibit over 70% of activity after 20 min, which is pH dependent, 50 mM NaCl provides 40% protection against inhibition at pH 7.0, at pH 9.0 1 mM NaCl protects 100%; 0.2 mM can inhibit over 70% of activity after 20 min, which is pH dependent, 50 mM NaCl provides 40% protection against inhibition at pH 7.0, at pH 9.0 1 mM NaCl protects 100%; 0.2 mM can inhibit over 70% of activity after 20 min, which is pH dependent, 50 mM NaCl provides 40% protection against inhibition at pH 7.0, at pH 9.0 1 mM NaCl protects 100%; 0.2 mM can inhibit over 70% of activity after 20 min, which is pH dependent, 50 mM NaCl provides 40% protection against inhibition at pH 7.0, at pH 9.0 1 mM NaCl protects 100%; 0.2 mM can inhibit over 70% of activity after 20 min, which is pH dependent, 50 mM NaCl provides 40% protection against inhibition at pH 7.0, at pH 9.0 1 mM NaCl protects 100%; 0.2 mM can inhibit over 70% of activity after 20 min, which is pH dependent, 50 mM NaCl provides 40% protection against inhibition at pH 7.0, at pH 9.0 1 mM NaCl protects 100%; 0.2 mM can inhibit over 70% of activity after 20 min, which is pH dependent, 50 mM NaCl provides 40% protection against inhibition at pH 7.0, at pH 9.0 1 mM NaCl protects 100%; 0.2 mM can inhibit over 70% of activity after 20 min, which is pH dependent, 50 mM NaCl provides 40% protection against inhibition at pH 7.0, at pH 9.0 1 mM NaCl protects 100%) [[Clostridium] paradoxum]
KM: 0.5 mM for ATP (purified enzyme stimulated with Na+ at pH 7.0 and 9.0) [[Clostridium] paradoxum]; 0.55 mM for ATP (purified enzyme, Mg2+/ATP ratio maintained at 2:1) [[Clostridium] paradoxum]; 1 mM for ATP [[Clostridium] paradoxum]
Localisation: membrane [[Clostridium] paradoxum]; vesicle [[Clostridium] paradoxum]
Subunits: 9 subunits as calculated from DNA sequence [[Clostridium] paradoxum]
pH optimum: 7.6-8.5 [[Clostridium] paradoxum]
pH range: 7-9 (enzyme retains ca. 20% of its maximum activity at below pH 7.0) [[Clostridium] paradoxum]
Temperature optimum: 50 °C [[Clostridium] paradoxum]
Thermal stability: 4 °C (stable for 4 days, retaining near 100% of the starting activity, in contrast, the purified enzyme rapidly loses activity overnight and retains only 25% of its starting activity after 5 days) [[Clostridium] paradoxum]
Storage: -80°C, Tris-Cl, pH 8.0, 2 months [[Clostridium] paradoxum]
Purification: 30fold by cholate washed vesicles followed by Triton X-100 solubilization and PEG 6000 precipitation [[Clostridium] paradoxum]
Application: molecular biology (F1FO-ATP synthase is a Na+-translocating ATPase used to generate an electrochemical gradient of Na+ that can drive other membrane-bound bioenergetic processes) [[Clostridium] paradoxum]

Penna, C.; Pagliaro, P.; Rastaldo, R.; Di Pancrazio, F.; Lippe, G.; Gattullo, D.; Mancardi, D.; Samaja, M.; Losano, G.; Mavelli, I. F0F1 ATP synthase activity is differently modulated by coronary reactive hyperemia before and after ischemic preconditioning in the goat (2004), Am. J. Physiol. Heart Circ. Physiol., 287, H2192-H2200.
Organisms: 
Inhibitors (-): regulatory protein IF1 (modulates changes in activity) []
Source tissue: heart []
Application: medicine (F0F1 ATP synthase activity transiently increases during nonpreconditioned coronary reactive hyperemia, decreases 4 min after nonpreconditioned coronary reactive hyperemia and returns to control 2 min later, it is lower after ischemic preconditioning and does not change during and after preconditioned coronary reactive hyperemia, postischemic long-lasting inhibition of the enzyme activity may be a feature of the preconditioned heart) []

Bandyopadhyay, S.; Muneyuki, E.; Allison, W.S. The characteristics of the (alpha V371C)3(beta R337C)3 gamma double mutant subcomplex of the TF1-ATPase indicate that the catalytic site at the alpha TP-beta TP interface with bound MgADP in crystal structures of MF1 represents a catalytic site containing (2005), Biochemistry, 44, 2441-2448.
Organisms: Escherichia coli
Inhibitors (-): AlCl3 (irreversibly inactivates the steady state ATPase activity of the reduced double mutant or the cross-linked enzyme after incubation of stoichiometric or 0.2 mM MgADP-); MgADP- (irreversibly inactivates the steady state ATPase activity of the reduced double mutant or the cross-linked enzyme after addition of AlCl3 and NaF); NaF (irreversibly inactivates the steady state ATPase activity of the reduced double mutant or the cross-linked enzyme after incubation of stoichiometric or 0.2 mM MgADP-)
Variants: (alpha V371C)3(beta R337C)3 gamma double mutant, steady state ATPase activity is 30% of that of the wild-type
Crystal structure: catalytic site at the alphaTP-betaTP interface with bound MgADP- in crystal structures represents a catalytic site containing inhibitory MgADP-
Cloning: mutant plasmids expressed in Escherichia coli strain JM103
Application: the catalytic site at the alphaTP-betaTP interface is loaded first upon addition of nucleotides to nucleotide-depleted F1-ATPases

Di Pancrazio, F.; Mavelli, I.; Isola, M.; Losano, G.; Pagliaro, P.; Harris, D.A.; Lippe, G. In vitro and in vivo studies of F(0)F(1)ATP synthase regulation by inhibitor protein IF(1) in goat heart (2004), Biochim. Biophys. Acta, 1659, 52-62.
Organisms: Capra hircus
Substrates and products: ATP + H2O + H+/in <=> ADP + phosphate + H+/out
Inhibitors (-): regulatory protein IF1 (the only significant modulator of enzyme activity, 1300-1400 mM of IF1 is predicted to fully inactivate 1000 mM of synthase, both in vivo and in vitro, thus excluding significant binding numbers of non-inhibitory binding sites for IF1 in the F0 sector)
Localisation: mitochondrion
Source tissue: heart
Application: medicine (when hyperemia is induced before ischemic preconditioning, a steep increase in synthase capacity, followed by a deep decrease can be observed, hyperemia does not affect synthase capacity when applied after ischemic preconditioning, similar effects in vitro by treatment of heart biopsy samples with anoxia, which down-regulates, or high salt or high pH buffers, which up-regulates)

Ishmukhametov, R.R.; Galkin, M.A.; Vik, S.B. Ultrafast purification and reconstitution of His-tagged cysteine-less Escherichia coli F1Fo ATP synthase (2005), Biochim. Biophys. Acta, 1706, 110-116.
Organisms: Escherichia coli, Escherichia coli DK8
Substrates and products: ATP + H2O + H+/in <=> ADP + phosphate + H+/out [Escherichia coli, Escherichia coli DK8]
Metals and ions: Mg2+ (highest enzyme activity at 4-5 mM in the presence of 10 mM ATP) [Escherichia coli]
Inhibitors (-): N,N'-dicyclohexylcarbodiimide (70% inhibition of the purified enzyme, 75% inhibition of the enzyme from mebrane vesicles) [Escherichia coli]
Localisation: membrane [Escherichia coli]
Purification: His-tagged cysteine-less F1F0 ATP synthase, 80 fold by Ni-NTA affinity chromatography [Escherichia coli]
Application: incorporation of F1F0 into soybean liposomes yields well-coupled and highly active proteoliposomes [Escherichia coli]

Wakai, S.; Ohmori, A.; Kanao, T.; Sugio, T.; Kamimura, K. Purification and biochemical characterization of the F1-ATPase from Acidithiobacillus ferrooxidans NASF-1 and analysis of the atp operon (2005), Biosci. Biotechnol. Biochem., 69, 1884-1891.
Organisms: Acidithiobacillus ferrooxidans
Substrates and products: ATP + H2O + H+/in -> ADP + phosphate + H+/out; GTP + H2O + H+/in -> GDP + phosphate + H+/out; ITP + H2O + H+/in -> IDP + phosphate + H+/out; no hydrolysis of UTP nor ADP
Metals and ions: Mg2+
Activators (+): N,N'-dicyclohexylcarbodiimide (0.1 mM increases ATPase activity by 20%); sulfite (50 mM stimulates 4fold)
Inhibitors (-): azide (2 mM inhibits 91% ATPase activity); Cl-; Cu2+ (1 mM reduces ATPase activity 99% in the presence of 5 mM MgSO4); Mn2+ (1 mM reduces ATPase activity 50% in the presence of 5 mM MgSO4); relatively resistant to vanadate, N,N'-dicyclohexylcarbodiimide and nitrate, 1 mM Fe3+, Ca2+ and Na+ do not affect ATPase activity in the presence of 5 mM MgSO4; NaCl (inhibits ATPase activity); Ni2+ (1 mM reduces ATPase activity 47% in the presence of 5 mM MgSO4); sulfate (slightly inhibits); Zn2+ (1 mM reduces ATPase activity 80% in the presence of 5 mM MgSO4)
KM: 1.8 mM for ATP (estimated at pH 8.5 at 40°C)
Localisation: membrane
Subunits: x * F1alpha, 55000 + x * F1beta, 50000, + x * F1gamma, 33000, + x * F1delta, 20000, + x * F1epsilon, 18000, SDS-PAGE of strain NASF-1, x * F1alpha, 55000 + x * F1beta, 50000, + x * F1gamma, 30000, + x * F1delta, 23000, + x * F1epsilon, 14000, SDS-PAGE of strain ATCC33020, x * F1alpha, 55500 + x * F1beta, 50500, + x * F1gamma, 33100, + x * F1delta, 19200, + x * F1epsilon, 15100, sequence analysis of strain NASF-1
pH optimum: 8.5
pH range: 7-9.5 (ATPase activity decreases markedly above or below this range)
Temperature optimum: 45 °C
Storage: 4°C, Tris-SO4 buffer, pH 8.5, 8 days
Cloning: strain ATCC3020 in Escherichia coli-derived in vitro transcription-translation system
Purification: 51fold by chromatographies, purified ATPase does not contain the F0-portion

Kagawa, R.; Montgomery, M.G.; Braig, K.; Leslie, A.G.; Walker, J.E. The structure of bovine F1-ATPase inhibited by ADP and beryllium fluoride (2004), EMBO J., 23, 2734-2744.
Organisms: Bos taurus
Substrates and products: ATP + H2O + H+/in -> ADP + phosphate + H+/out
Inhibitors (-): ADP; BeF3-
Localisation: mitochondrion
Source tissue: heart
Crystal structure: crystals of BeF3-F1 grown by microdialysis in the presence of BeCl2 and NaF and crystallization buffer without AmP-PNP, solved by molecular replacement to 2.2 A resolution, ADP-F1 crystals grown by microdialysis, AMP-PNP omitted from both the inside and outside buffer, ADP concentration increased to 2 mM in the outside buffer, solved by molecular replacement to 2.85 A resolution

Debez, A.; Saadaoui, D.; Ramani, B.; Ouerghi, Z.; Koyro, H.; Huchzermeyer, B.; Abdelly, C. Leaf H+-ATPase activity and photosynthetic capacity of Cakile maritima under increasing salinity (2006), Environ. Exp. Bot., 57, 285-295.
Organisms: Cakile maritima
Metals and ions: NaCl (increased relative growth rate/photosynthesis parameters at the optimal salinity of 100 mM NaCl)
Localisation: chloroplast (progressive declining enzyme activity at supra-optimal salinities); mitochondrion (progressive declining enzyme activity at supra-optimal salinities); plasma membrane (stimulated enzyme activity at intense salinities); vacuole (increase of enzyme activity up to 300 mM NaCl)
Source tissue: leaf
Application: synthesis (concomitant increase in shoot Na+ accumulation and leaf succulence of plants, at optimal salinity increased CO2 assimilation, stomatal conductance, sub-stomatal CO2 concentration, transpiration rate, Rubisco specific activity and both high nitrogen-use efficiency and photosynthetic nitrogen-use efficiency, higher salt levels impair photosynthetic capacity via a stomatal limitation)

Feldkamp, T.; Kribben, A.; Weinberg, J.M. F1FO-ATPase activity and ATP dependence of mitochondrial energization in proximal tubules after hypoxia/reoxygenation (2005), J. Am. Soc. Nephrol., 16, 1742-1751.
Organisms: Oryctolagus cuniculus
Substrates and products: ATP + H2O + H+/in -> ADP + phosphate + H+/out
Metals and ions: Mg2+ (restores most oligomycin-sensitive ATPase activity after hypoxia/reoxygenation)
Inhibitors (-): oligomycin (inhibits ATP hydrolysis)
Localisation: mitochondrion
Source tissue: kidney; proximal tubule
Application: medicine (ATP hydrolysis by F1FO-ATPase is well preserved after hypoxia/reoxygenation as long as Mg2+ is available, indicating that function of the enzyme is largely intact, but ATP hydrolysis by F1FO-ATPase does not restore mitochondrial membrane potential as much as expected from the rate of ATP utilization, it is likely that uncoupling plays a major role in the mitochondrial dysfunction in proximal tubules during hypoxia/reoxygenation)

McCarty, R.E. ATP synthase of chloroplast thylakoid membranes: A more in depth characterization of its ATPase activity (2005), J. Bioenerg. Biomembr., 37, 289-299.
Organisms: Spinacia oleracea
Substrates and products: ADP + phosphate + H+ <=> ATP + H2O; ATP + H2O + H+/in <=> ADP + phosphate + H+/out
Metals and ions: Ca2+ contributes to significant ATPase activity in trypsin-treated membranes, whereas Ca2+-ATPase activity of reduced thylakoids is very low; Mg2+
Activators (+): light promotes ATP hydrolysis; sulfite 10 mM stimulates both proton uptake and ATP hydrolysis of Mg2+-ATPase activity of trypsin-treated thylakoids; Trypsin elicits higher rates of ATPase activity, Mg2+-ATPase activity of trypsinized thylakoids is only partially inhibited by the uncouplers
Inhibitors (-): ADP incubation prior to assay abolishes Mg2+-ATPase activity of reduced thylakoids, has no effect on Mg2+-ATPase activity of trypsinized thylakoids
Localisation: chloroplast; thylakoid membrane
Application: cleavage of the gamma subunit of the ATP synthase by trypsin prevents inhibition of ATPase activity by the sigma subunit, but only partially overcomes Mg2+-ADP inhibition during assay

Chaban, Y.L.; Coskun, U.; Keegstra, W.; Oostergetel, G.T.; Boekema, E.J.; Grueber, G. Structural characterization of an ATPase active F1-/V1 -ATPase (alpha3beta3EG) hybrid complex (2004), J. Biol. Chem., 279, 47866-47870.
Organisms: Bacillus sp. (in: Bacteria), Bacillus sp. (in: Bacteria) PS3
Specific activity: 11 µmol/min/mg (subunits alpha and beta of the F1-ATPase) [Bacillus sp. (in: Bacteria)]; 29 µmol/min/mg (alpha3beta3EG hybrid complex, shows 53% of the complete F1-ATPase activity) [Bacillus sp. (in: Bacteria)]; 31 µmol/min/mg (alpha3beta3EG hybrid complex) [Bacillus sp. (in: Bacteria)]; 54 µmol/min/mg (complete F1-ATPase) [Bacillus sp. (in: Bacteria)]
Purification: alpha and beta subunits of F1-ATPase [Bacillus sp. (in: Bacteria)]
Application: formation of an active alpha3beta3EG hybrid complex by co-reconstitution of subunits alpha and beta of the F1-ATPase and of subunits E and G of Saccharomyces cerevisiae V-ATPase, the coupling subunit gamma inside the alpha3beta3 oligomer of F1 can be effectively replaced by subunit E of the V-ATPase, the E and gamma subunit are structurally similiar, but their genes do not show homology [Bacillus sp. (in: Bacteria)]

Enzyme: EC 7.1.2.2: H+-transporting two-sector ATPase.
Shirakihara 1997, Protein: bacillus PS3
Shi 2001, Names used: chloroplast ATPase; chlorpoplast ATP synthase
Greie 2004, Names used: F1F0 ATP synthase
Fortier 2003, Protein: atpD (Q7WTB6) (a part of the F1F0-ATPase; IOB84) [Oenococcus oeni, Oenococcus oeni IOB84]
Fortier 2003, Names used: H+-ATPase [Oenococcus oeni]
Ferguson Scott 2006, Protein: atpC (Q0ZS18), atpD (Q0ZS19), atpG (Q0ZS20), atpA (Q0ZS21), atpH (Q0ZS22), atpF (Q0ZS23), atpE (Q0ZS24), atpB (Q0ZS25), atpI (Q0ZS26) (atpC (Q0ZS18): strain DSM7308; atpD (Q0ZS19): strain DSM7308; atpG (Q0ZS20): strain DSM7308; atpA (Q0ZS21): strain DSM7308; atpH (Q0ZS22): strain DSM7308; atpF (Q0ZS23): strain DSM7308; atpE (Q0ZS24): strain DSM7308; atpB (Q0ZS25): strain DSM7308; atpI (Q0ZS26): strain DSM7308) [[Clostridium] paradoxum, [Clostridium] paradoxum DSM 7308]
Ferguson Scott 2006, Names used: F1FO-ATP synthase [[Clostridium] paradoxum]; F1FO-ATPase [[Clostridium] paradoxum]
Penna 2004, Protein: goat []
Penna 2004, Names used: F0F1 ATP synthase []
Bandyopadhyay 2005, Names used: TF1-ATPase
Di Pancrazio 2004, Names used: F0F1ATP synthase
Ishmukhametov 2005, Names used: F1F0 ATP synthase [Escherichia coli]
Wakai 2005, Protein: strain NASF-1, strain ATCC33020
Wakai 2005, Names used: F1-ATPase; F1F0-ATPase
Kagawa 2004, Names used: F1-ATPase
Debez 2006, Names used: H+-ATPase
Feldkamp 2005, Names used: F1FO-ATPase
McCarty 2005, Names used: chloroplast ATP synthase
Chaban 2004, Names used: F1-ATPase [Bacillus sp. (in: Bacteria)]